Pathway figure: Signaling changes in mouse models of obesity
Paper: Understanding disease mechanisms with models of signaling pathway activities. Patricia Sebastian-Leon, et al. BMC Syst Biol. 2014;8:121. PMC4213475, Figure 3
Text mining of the figure suggests these Homo sapiens genes: WNT6, WNT5B, WNT5A, WNT7B, WNT3A, WNT4, WNT11, WNT8A, WNT9A, WNT9B, WNT10A, WNT3, WNT2B, CTNNB1, WNT7A, WNT10B, WNT16, WNT2, WNT1, WNT8B

Caption: Signaling changes in mouse models of obesity. A) Activation within the Wnt pathway of circuits triggering cell cycle, in particular the Wnt/β-catenin, when wildtype mice 16 weeks old is compared to wildtype 5 weeks old, and B) Activation of different circuits of the apoptosis pathway in Ob/Ob 16 week mice when compared to the 16 week wildtype mice. Red nodes label activated circuits with respect to initial state of each comparison and blue nodes label deactivations. Solid lines indicate activations and dashed lines indicate inhibitions.
